SIRT4: pathway-derived functional interactions
Reactome functional interaction network. Organism: Homo sapiens.

SIRT4 acts on [catalysis] DLAT, GLUD1.